Nogales2020 - Genome-scale metabolic network of Pseudomonas putida (iJN1462) (BioModels BIOMD0000001093): Riboflavin metabolism
Organism: Pseudomonas putida
12 reactions and 13 genes.
The model assigns no subsystems; reactions are grouped by the KEGG pathway of their KEGG reaction, so a group may be only a fragment of its pathway.

- GTP + 3 H2O -> 2,5-Diamino-6-(ribosylamino)-4-(3H)-pyrimidinone 5'-phosphate + Formate + 2 H+ + Diphosphate in the cytosol. GTP cyclohydrolase II (25drapp) (EC 3.5.4.25), encoded by ribA [PP_0522] or ribAB-I [PP_0516] or ribAB-II [PP_3813].
- 2,5-Diamino-6-(ribosylamino)-4-(3H)-pyrimidinone 5'-phosphate + H2O + H+ -> 5-Amino-6-(5'-phosphoribosylamino)uracil + Ammonium in the cytosol. Diaminohydroxyphosphoribosylaminopryrimidine deaminase (25drapp) (EC 3.5.4.26), encoded by ribD [PP_0514].
- 5-Amino-6-(5'-phosphoribosylamino)uracil + H+ + NADPH -> 5-Amino-6-(5'-phosphoribitylamino)uracil + NADP+ in the cytosol. 5-amino-6-(5-phosphoribosylamino)uracil reductase (EC 1.1.1.193), encoded by ribD [PP_0514].
- 5-Amino-6-(5'-phosphoribitylamino)uracil + H2O -> 4-(1-D-Ribitylamino)-5-aminouracil + Phosphate in the cytosol. Pyrimidine phosphatase (EC 3.1.3.104, 3.1.3.-), no gene assigned.
- 4-(1-D-Ribitylamino)-5-aminouracil + 3,4-dihydroxy-2-butanone 4-phosphate -> 6,7-Dimethyl-8-(1-D-ribityl)lumazine + 2 H2O + Phosphate in the cytosol. Riboflavin synthase (EC 2.5.1.9, 2.5.1.78), encoded by ribE [PP_0515] or ribC [PP_2916].
- 2 6,7-Dimethyl-8-(1-D-ribityl)lumazine -> 4-(1-D-Ribitylamino)-5-aminouracil + Riboflavin in the cytosol. Riboflavin synthase (EC 2.5.1.9), encoded by ribH [PP_0517].
- ATP + Riboflavin -> ADP + FMN + H+ in the cytosol. Riboflavin kinase (EC 2.7.1.26), encoded by ribF [PP_0602].
- ATP + FMN + H+ -> FAD + Diphosphate in the cytosol. FMN adenylyltransferase (EC 2.7.7.2), encoded by ribF [PP_0602].
- FMN + H+ + NADPH <-> Reduced FMN + NADP+ in the cytosol. FMN reductase (EC 1.5.1.38, 1.5.1.39, 1.5.1.-), encoded by fpr-I [PP_1638].
- FMN + H+ + NADH -> Reduced FMN + NAD+ in the cytosol. FMN reductase (EC 1.5.1.41, 1.5.1.42, 1.5.1.36, 1.5.1.39, 1.5.1.-), encoded by fpr-II [PP_4646] or msuE [PP_2764].
- FMN + H+ + NADPH -> Reduced FMN + NADP+ in the cytosol. FMN reductase (EC 1.5.1.38, 1.5.1.39, 1.5.1.-), encoded by ssuE [PP_0236] or fpr-I [PP_1638] or fpr-II [PP_4646].
- D-Ribulose 5-phosphate -> 3,4-dihydroxy-2-butanone 4-phosphate + Formate + H+ in the cytosol. 3,4-Dihydroxy-2-butanone-4-phosphate synthase (EC 4.1.99.12), encoded by ribAB-II [PP_3813] or ribB [PP_0530] or ribAB-I [PP_0516].

Genes: ribD, ribF, fpr-I, fpr-II, msuE, ssuE, ribA, ribAB-I, ribAB-II, ribE, ribC, ribH, ribB